A KEGG ortholog group

[Pathways]
Basal transcription factors (map03022)
Nucleotide excision repair (map03420)

[Diseases]
Cockayne syndrome (H00076)
Disorders of nucleotide excision repair (H00403)
Trichothiodystrophy (H00866)
Xeroderma pigmentosum (H01428)

[Functional classification]
KEGG Orthology (KO) > Brite Hierarchies > Protein families: genetic information processing > Transcription machinery
KEGG Orthology (KO) > Brite Hierarchies > Protein families: genetic information processing > DNA repair and recombination proteins
Enzymes > 5. Isomerases > 5.6  Isomerases altering macromolecular conformation > 5.6.2  Enzymes altering nucleic acid conformation > 5.6.2.4  DNA 3'-5' helicase
Transcription machinery > Eukaryotic type > RNA polymerase II system > Basal transcription factors > TFIIH
DNA repair and recombination proteins > Eukaryotic type > SSBR (single strand breaks repair) > NER (nucleotide excision repair) > TFIIH complex

Name of this ortholog: DNA excision repair protein ERCC-3
KEGG ortholog K10843
Symbol: ERCC3, XPB
EC: 5.6.2.4

[Genes in model organisms]
Homo sapiens (human): ERCC3
Mus musculus (house mouse): Ercc3
Drosophila melanogaster (fruit fly): hay
Caenorhabditis elegans (nematode): xpb-1
Saccharomyces cerevisiae (budding yeast): SSL2
Arabidopsis thaliana (thale cress): XPB2, XPB1
Rattus norvegicus (rat): Ercc3
Danio rerio (zebrafish): ercc3
Schizosaccharomyces pombe (fission yeast): ptr8
Oryza sativa japonica (Japanese rice): 4325640
Mycobacterium tuberculosis H37Rv: ercc3

[Cross-references]
GO: 0043138

[References]
Oksenych V and Coin F. The long unwinding road: XPB and XPD helicases in damaged DNA opening. Cell Cycle 9:90-6 (2010) doi:10.4161/cc.9.1.10267
Tirode F et al. Reconstitution of the transcription factor TFIIH: assignment of functions for the three enzymatic subunits, XPB, XPD, and cdk7. Mol Cell 3:87-95 (1999) doi:10.1016/S1097-2765(00)80177-X
